Pathway figure: Skeletal muscle dysregulation in rheumatoid arthritis: Metabolic and molecular markers in a rodent model and patients
Paper: Skeletal muscle dysregulation in rheumatoid arthritis: Metabolic and molecular markers in a rodent model and patients. Nuria Casanova-Vallve, et al. PLoS One. 2020;15(7):e0235702. PMC7340297, F5
Text mining of the figure suggests these Homo sapiens genes: IL6, MTOR, NFKB1, IL10, NGF, IGF1, NGFR, NTRK2, PPARA, PPARD, PPARG, MSTN, IRS1, SLC2A4, INSR, TLR4, VEGFA, FOXO1, AKT1, TRIM63, PPARGC1B, PPARGC1A

Caption: The outer ring reflects the most differentially regulated mRNAs in CIA rats compared to control rats and with the colour intensity associated with a p-value and reflecting greater (red) or less (green) expression relative to control. The centre of each ring reflects Ingenuity Pathway Analysis prediction of inhibition of carbohydrate and fatty acid metabolism (A) and activation of protein metabolism (B) in the CIA group based on the collective mRNA expression changes from control.
